EC 7.1.1.1, proton-translocating NAD(P)+ transhydrogenase (SABIO-RK enzyme)
Class: Translocases > Catalysing the translocation of hydrons > Linked to oxidoreductase reactions

Reactions measured:
- NAD+ + NADPH <-> NADH + NADP+